One subsystem of iB21_1397, a genome-scale metabolic model of Escherichia coli BL21(DE3): 8 reactions and 10 genes.

1. Isocitrate lyase, EC 4.1.3.1
   Isocitrate => Glyoxylate + Succinate  (cytosol)
   Genes: aceA [B21_03847]
   Rhea 13248, 13245; KEGG R00479; MetaNetX MNXR100789

2. Malate synthase, EC 2.3.3.9
   Acetyl-CoA + Glyoxylate + H2O => CoA + H+ + L-Malate  (cytosol)
   Genes: aceB [B21_03846] or glcB [B21_02794]
   Rhea 18181, 18182; KEGG R00472; MetaNetX MNXR101347

3. Malic enzyme (NAD), EC 1.1.1.38, 1.1.1.39
   L-Malate + NAD+ => CO2 + NADH + Pyruvate  (cytosol)
   Genes: maeA [B21_01449]
   Rhea 12655, 12654; KEGG R00214; MetaNetX MNXR101446

4. Malic enzyme (NADP), EC 1.1.1.40
   L-Malate + NADP+ => CO2 + NADPH + Pyruvate  (cytosol)
   Genes: maeB [B21_02316]
   Rhea 18255, 18256; KEGG R00216; MetaNetX MNXR101443

5. Inorganic diphosphatase, EC 3.6.1.1
   H2O + Diphosphate => H+ + 2 Phosphate  (cytosol)
   Genes: surE [B21_02559] or ppa [B21_04059] or ppx [B21_02356]
   Rhea 24577, 24576; KEGG R00004; MetaNetX MNXR100808

6. Inorganic triphosphatase, EC 3.6.1.25
   H2O + Inorganic triphosphate => H+ + Phosphate + Diphosphate  (cytosol)
   Genes: ppx [B21_02356] or surE [B21_02559]
   Rhea 14158, 14160; KEGG R00138; MetaNetX MNXR103069

7. Phosphoenolpyruvate carboxylase, EC 4.1.1.31
   CO2 + H2O + Phosphoenolpyruvate => H+ + Oxaloacetate + Phosphate  (cytosol)
   Genes: ppc [B21_03790]
   Rhea 23073, 23072; KEGG R00345; MetaNetX MNXR103096

8. Phosphoenolpyruvate carboxykinase, EC 4.1.1.49
   ATP + Oxaloacetate => ADP + CO2 + Phosphoenolpyruvate  (cytosol)
   Genes: pck [B21_03207]
   Rhea 18620, 18618; KEGG R00341; MetaNetX MNXR103099

Genes: aceA, aceB, glcB, maeA, maeB, surE, ppa, ppx, ppc, pck

Subsystem: Anaplerotic Reactions